Relations of Homo sapiens ACOD1 in Comparative Toxicogenomics Database, through Pathway Commons
Pathway Commons computed the links between genes from records about chemicals. Many just mean that two genes share a chemical or a treatment in the cited papers.

ACOD1 has its state changed by AQP7 [PMID 11972053, 32406909]; AQP9 [PMID 11972053, 19341753, 32406909]; AS3MT [PMID 28537708, 32406909]; CTSL [PMID 23968587, 32406909]; GSTO1 [PMID 16930657, 32406909]; PNP [PMID 12928150, 19248796, 32406909]; SLCO1B1 [PMID 16479312, 32406909].
ACOD1 is affected by S-(1,2-dichlorovinyl)-L-cysteine [PMID 35811015]; arsenite(3-) [PMID 32406909]; lipopolysaccharide [PMID 25890327, 26582142, 35811015].
ACOD1 is in a complex with G3BP1.